fatty acid alpha-dioxygenase
Rhea reaction RHEA:63868

Enzyme classification: EC 1.13.11.92, fatty acid alpha-dioxygenase
Equation: (9Z)-octadecenoate + O2 = (2R,9Z)-2-hydroperoxyoctadecenoate
Left side:
- (9Z)-octadecenoate [oleate]: CHEBI:30823; formula C18H33O2, charge -1; SMILES CCCCCCCC/C=C\CCCCCCCC(=O)[O-]
- O2 [dioxygen]: CHEBI:15379; formula O2, charge 0; SMILES O=O
Right side:
- (2R,9Z)-2-hydroperoxyoctadecenoate: CHEBI:149623; formula C18H33O4, charge -1; SMILES CCCCCCCC/C=C\CCCCCC[C@@H](OO)C(=O)[O-]
Reaction SMILES (left to right): CCCCCCCC/C=C\CCCCCCCC(=O)[O-].O=O>>CCCCCCCC/C=C\CCCCCC[C@@H](OO)C(=O)[O-]
Status: approved, chemically balanced.
Gene Ontology function: GO:0102672 fatty acid alpha-dioxygenase activity
Specific form of: a 1,2-saturated fatty acid + O2 = a (2R)-2-hydroperoxy fatty acid (RHEA:63508)

Enzymes curated in Swiss-Prot (2 proteins, 2 organisms):
- Arabidopsis thaliana (Mouse-ear cress): DOX1, Alpha-dioxygenase 1 (Q9SGH6; physiological direction left-to-right; experimental; PMID:10455113)
- Oryza sativa subsp. japonica (Rice): PIOX, Alpha-dioxygenase PIOX (Q2QRV3; physiological direction left-to-right; experimental; PMID:18596034)

Literature: PMID:10455113, PMID:11909851
